ADRB2 (adrenergic, beta-2-, receptor, surface)
Signalling relations curated in SPIKE. Organism: Homo sapiens.

- Member of:  B-adrenoceptors (family); Rhodopsin-alpha (family)
- Upstream: ATM regulates (effect not stated) ADRB2 by phosphorylation [Matsuoka 2007, PMID 17525332]
- Upstream: EZH2 inhibits (-) ADRB2 by transcription regulation [Chi 2010, PMID 20574448]
- Interacts with: HTR4 [PMID 15896782]; CNBP (Y2H) [PMID 17145710, 17353931]; SRC (IP) [PMID 17170700]; EIF2B1 (Y2H) [PMID 9235896, 17145710]; NHERF1 [PMID 9671706]; SYNE2 (Y2H) [PMID 17145710]